Regulon: SoxR regulon
Species: Delftia acidovorans SPH-1
Database: RegPrecise 3
Biological process: Superoxide stress response
Effector: Paraquat
Regulator family: MerR
Regulator locus tag: Daci_1189
Regulog: SoxR - Comamonadaceae
Regulator type: Transcription factor
Regulation mode: activator (repressor)
Size: 4 genes in 3 operons
Method: comparative genomics reconstruction; positions are relative to the first gene's start codon

Regulated operons:
- PF07690. Site: ATCTCAACCGCACTTGAGGT at -45 (score 5.6). Genes: PF07690 (Daci_3895): Permease of the major facilitator superfamily.
- PF01042-PF07690. Site: ACCTCAACTTTGGTTGAGGT at -77 (score 6.5). Genes: PF01042 (Daci_1188): Endoribonuclease L-PSP; PF07690 (Daci_1187): Permease of the major facilitator superfamily.
- soxR. Site: ACCTCAACCAAAGTTGAGGT at -72 (score 6.5). Genes: soxR (Daci_1189): Redox-sensitive transcriptional activator, MerR family.
